MNXR192798: L-glutamate:[L-glutamyl-carrier protein] ligase (AMP-forming)

Reaction: L-Glutamyl-[peptidyl-carrier protein] (MNXM1133752) + diphosphate (MNXM11) + AMP (MNXM728294) = Peptidyl-carrier protein (MNXM162583) + ATP (MNXM3) + L-glutamate (MNXM741173)
Not balanced or not checked.
EC numbers: 6.2.1.68 (L-glutamate--[L-glutamyl-carrier protein] ligase)

The same reaction in each source database:
- KEGG R12730 (L-glutamate:[L-glutamyl-carrier protein] ligase (AMP-forming)): ATP + L-Glutamate + Peptidyl-carrier protein <=> AMP + Diphosphate + L-Glutamyl-[peptidyl-carrier protein]
